Ly6g6e (MGI:MGI:1917524)
Organism: Mus musculus
Type: Gene Ontology causal activity model

Annotated activities:
- Ly6g6e has acetylcholine receptor activator activity [PMID 26276394]
- Ly6g6e has acetylcholine receptor binding [PMID 26276394]
- Ly6g6e acts causally upstream of or within desensitization of G protein-coupled receptor signaling pathway [PMID 26276394]
- Ly6g6e acts causally upstream of or within acetylcholine receptor signaling pathway [PMID 26276394]
Other statements:
- Ly6g6e (located in plasma membrane) [PMID 26276394]